Organism: Homo sapiens
Source: UniProt location, location

Members (15):
AKAP6, CASQ1, CCDC78, CMYA5, FKBP1B, FSD2, HAX1, IRAG1, MTMR12, P3H2, S100A1, SLC30A7, STIM1, THBS1, THBS4

Category: Sarcoplasmic reticulum